Reaction: H+ <-> H+ (SABIO-RK)

Saccharomyces cerevisiae:
  H+ => H+; pH 5.5, 30 °C; concentration(D-Glucose) 0.001 to 0.2 M, Vmax 5.8e-09 mol/(sec m^2, Km(D-Glucose) 0.0172 M, Vmax 5.26e-07 mol/(sec m^2, Vmax 1.78e-07 mol/(sec m^2, Vmax 1.9e-09 mol/(sec m^2, Km(D-Glucose) 0.0014 M
  H+ => H+; pH 5.5, 30 °C; Km(D-Glucose) 0.0013 M, concentration(D-Glucose) 0.001 to 0.2 M, Vmax 7.4e-07 mol/(sec m^2, Km(D-Glucose) 0.0118 M, Vmax 4.34e-07 mol/(sec m^2
  H+ => H+; pH 5.5, 28 °C; concentration(D-Glucose) 0.001 to 0.2 M, Vmax 1.3e-07 mol/(sec m^2, Vmax 3.84e-07 mol/(sec m^2, Km(D-Glucose) 0.0008 M, Km(D-Glucose) 0.0135 M
  H+ => H+; pH 5.5, 30 °C; Vmax 1.162e-06 mol/(sec m^2, concentration(D-Glucose) 0.001 to 0.2 M, Km(D-Glucose) 0.0015 M, Vmax 5.84e-07 mol/(sec m^2, Km(D-Glucose) 0.0154 M